Relations of Homo sapiens methylmalonic acid in Recon X, through Pathway Commons
Pathway Commons derived these pairs by rule from the database's reactions. Any PMIDs belong to those reactions, and may not test the pair.

methylmalonic acid is produced from (S)-methylmalonyl-CoA(5-) [PMID 3071714, 6885824]; 2-methyl-3-oxopropanoate [PMID 1527093, 8120000, 8155713, 8634152, 9787093, 10947204 and 4 more].
methylmalonic acid is used to produce (S)-methylmalonyl-CoA(5-) [PMID 3071714, 6885824]; 2-methyl-3-oxopropanoate [PMID 1527093, 8120000, 8155713, 8634152, 9787093, 10947204 and 4 more].
methylmalonic acid reacts with coenzyme A(4-) [PMID 3071714, 6885824]; hydrogen peroxide [PMID 11569919, 16143537].